E3 ubiquitin-protein ligase MARCH5 (gene MARCH5, UniProt Q9NX47, HMDBP09288, locus 10q23.32-q23.33); also called MARCH-V, MITOL, Membrane-associated RING finger protein 5, Membrane-associated RING-CH protein V, Mitochondrial ubiquitin ligase, RING finger protein 153

Organism: Homo sapiens
Type: enzyme
EC: 2.3.2.27
Location: Endoplasmic reticulum membrane; Multi-pass membrane protein; Mitochondrion outer membrane
General function: Involved in zinc ion binding
Specific function: Mitochondrial E3 ubiquitin-protein ligase that plays a crucial role in the control of mitochondrial morphology by acting as a positive regulator of mitochondrial fission. May play a role in the prevention of cell senescence acting as a regulator of mitochondrial quality control. Promotes ubiquitination of FIS1, DNM1L and MFN1
Domains: zf-C3HC4 (PF00097)

Associated metabolites:
Adenosine monophosphate; Pyrophosphate; Adenosine triphosphate; Phosphate

Gene Ontology:
Function: cation binding; ion binding; metal ion binding; binding; transition metal ion binding; zinc ion binding

References:
PMID 14702039, PMID 15489334, PMID 15164054, PMID 19741096, PMID 16874301, PMID 16936636, PMID 17606867, PMID 20103533, PMID 14722266